Participants:
- S-disulfanyl-L-cysteine [3-trisulfanyl-L-alanine zwitterion]: CHEBI:229465; formula C3H7NO2S3, charge 0; SMILES [NH3+][C@@H](CSSS)C(=O)[O-]
- tRNA(Cys): GENERIC:9661; reactive part AMP 3'-end residue (CHEBI:78442)
- ATP [ATP(4−)]: CHEBI:30616; formula C10H12N5O13P3, charge -4; SMILES Nc1ncnc2c1ncn2[C@@H]1O[C@H](COP(=O)([O-])OP(=O)([O-])OP(=O)([O-])[O-])[C@@H](O)[C@H]1O
- (S)-disulfanyl-L-cysteinyl-tRNA(Cys): GENERIC:19120; reactive part 3'-[(S)-disulfanyl-L-cysteinyl]adenylyl group (CHEBI:229521)
- AMP [adenosine 5'-monophosphate(2−)]: CHEBI:456215; formula C10H12N5O7P, charge -2; SMILES Nc1ncnc2c1ncn2[C@@H]1O[C@H](COP(=O)([O-])[O-])[C@@H](O)[C@H]1O
- diphosphate [diphosphate(3−)]: CHEBI:33019; formula HO7P2, charge -3; SMILES O=P([O-])([O-])OP(=O)([O-])O
Reaction SMILES (left to right): [NH3+][C@@H](CSSS)C(=O)[O-].*P(=O)([O-])OC[C@H]1O[C@@H](N2C=NC3=C(N)N=CN=C32)[C@H](O)[C@@H]1O.NC1=NC=NC2=C1N=CN2[C@@H]1O[C@H](COP(=O)([O-])OP(=O)([O-])OP(=O)([O-])[O-])[C@@H](O)[C@H]1O>>*P(=O)([O-])OC[C@H]1O[C@@H](N2C=NC3=C2N=CN=C3N)[C@H](O)[C@@H]1OC(=O)[C@@H]([NH3+])CSSS.NC1=NC=NC2=C1N=CN2[C@@H]1O[C@H](COP(=O)([O-])[O-])[C@@H](O)[C@H]1O.O=P([O-])([O-])OP(=O)([O-])O
Status: approved, chemically balanced.

Enzymes curated in Swiss-Prot (5 proteins, 5 organisms):
- Homo sapiens (Human): CARS2, Probable cysteine--tRNA ligase, mitochondrial (Q9HA77; physiological direction left-to-right; experimental; PMID:29079736)
- Bos taurus (Bovine): CARS2, Cysteine--tRNA ligase, mitochondrial (Q2KIF8; physiological direction left-to-right; by similarity)
- Mus musculus (Mouse): Cars2, Probable cysteine--tRNA ligase, mitochondrial (Q8BYM8; physiological direction left-to-right; by similarity)
- Xenopus laevis (African clawed frog): cars2, Probable cysteine--tRNA ligase, mitochondrial (Q6PA41; physiological direction left-to-right; by similarity)
- Xenopus tropicalis (Western clawed frog) (Silurana tropicalis): cars2, Probable cysteine--tRNA ligase, mitochondrial (Q6DJ95; physiological direction left-to-right; by similarity)

Literature: PMID:29079736

These participants make up RHEA:78651: S-disulfanyl-L-cysteine + tRNA(Cys) + ATP = (S)-disulfanyl-L-cysteinyl-tRNA(Cys) + AMP + diphosphate
